A KEGG ortholog group

Diseases
- T-cell acute lymphoblastic leukemia (H00002)
- Acute myeloid leukemia (H00003)

Functional classification
- KEGG Orthology (KO) > Brite Hierarchies > Protein families: genetic information processing > Chromosome and associated proteins
- Chromosome and associated proteins > Eukaryotic type > Histone modification proteins > HMT complexes > Dot1-containing complex

Name of this ortholog: protein AF-17/10
KEGG ortholog K23588
Symbol: MLLT6_10, AF17_10

Genes in model organisms
- Homo sapiens (human): MLLT6, MLLT10
- Mus musculus (house mouse): Mllt10, Mllt6
- Drosophila melanogaster (fruit fly): Alh
- Rattus norvegicus (rat): Mllt6, Mllt10
- Danio rerio (zebrafish): mllt10

References
- Prasad R et al. Leucine-zipper dimerization motif encoded by the AF17 gene fused to ALL-1 (MLL) in acute leukemia. Proc Natl Acad Sci U S A 91:8107-11 (1994) PMID:8058765
- Chaplin T et al. A novel class of zinc finger/leucine zipper genes identified from the molecular cloning of the t(10;11) translocation in acute leukemia. Blood 85:1435-41 (1995) PMID:7888665
